The Role of Vitamin D Deficiency in the Incidence, Progression, and Complications of Type 1 Diabetes Mellitus
The Role of Vitamin D Deficiency in the Incidence, Progression, and Complications of Type 1 Diabetes Mellitus. Marlene Chakhtoura, et al. Int J Endocrinol. 2013;2013:148673. PMC3610375, F1

At the level of the immune system, 1,25(OH)2D3 inhibits the differentiation and maturation of dendritic cells and promotes their apoptosis [], preventing their transformation into antigen presenting cells which is the first step in the initiation of an immune response []. It has been also demonstrated that 1,25(OH)2D3 restores the suppressor cells, decreases Th1 cytokine production—responsible for β-cell death—and shifts the immune response toward Th2 pathway, leading to benign insulitis [–]. The addition of 1,25(OH)2D3 inhibits the production of Il-6, a direct stimulator of Th17 cells [], implicated in many autoimmune diseases, including T1D []. On the other hand, 1,25(OH)2D3 exerts antiapoptotic effects on the cytokine-induced pancreatic β-cells apoptosis. It induces and maintains high levels of A20 gene protein, which leads to decreased nitric oxide (NO) levels. In fact, NO induces directly beta cell dysfunction and death, and, indirectly, through the induction of Fas expression []; Fas is a transmembrane cell surface receptor and a member of the tumor necrosis factor (TNF) receptor family. It is stimulated by inflammatory cytokines secreted by islet-infiltrating mononuclear cells. It renders the β-cells in T1DM susceptible to Fas-Ligand-induced apoptosis mediated by tissue-infiltrating Fas-Ligand-positive T lymphocytes []. Decreasing NO levels leads to down regulation of all the aforementioned mechanisms and allows cytoprotective effects on islet cells. In addition, 1,25(OH)2D3 has been found to be able to counteract the cytokine-induced Fas expression in human pancreatic islets, both at the mRNA and protein levels, modulating the cascade of death signals and preventing cell apoptosis [] ().

Text mining of the figure suggests these Homo sapiens genes: CD4, IL4, IL10
